# Lactose operon repressor (lacI, UniProt P03023)

Organism: Escherichia coli K-12
Copies in the complex: 4

## Function
Repressor of the lactose operon. Binds allolactose as an inducer.

## Regulation
Lactose operon repressor inhibits (-) operator
Allolactose activates (+) Lactose operon repressor